Curated lipid reactions of one Homo sapiens enzyme (SwissLipids):

- 5 isopentenyl diphosphate + 1 (2E,6E)-farnesyl diphosphate => 1 di-trans,poly-cis-polyprenyl diphosphate + 5 diphosphate [RHEA:53009]

Together, these records describe DHDDS-NUS1 (Dehydrodolichyl diphosphate synthase complex subunit DHDDS, Q86SQ9, Q96E22), Homo sapiens.